Organism: Homo sapiens
EC: 2.1.4.1
Copies in the complex: 2

Reactions catalysed
L-Arginine + Glycine <=> Ornithine + Guanidoacetic acid
Glycine + L-Arginine <=> Guanidoacetic acid + Orotidylic acid

Function
Catalyzes the biosynthesis of guanidinoacetate, the immediate precursor of creatine. Creatine plays a vital role in energy metabolism in muscle tissues. May play a role in embryonic and central nervous system development. May be involved in the response to heart failure by elevating local creatine synthesis.

Enzyme or complex: Glycine amidinotransferase, mitochondrial (GATM, UniProt P50440)